Pathway figure: Biogenesis and function of ribosomal RNA-derived fragments
Paper: Small Non-Coding RNAs Derived from Eukaryotic Ribosomal RNA. Marine Lambert, et al. Noncoding RNA. 2019 Mar;5(1):16. PMC6468398, F1
Automatic matches of the figure's words to Homo sapiens gene names (unchecked): AGO2, TIMP3, AGO1

Caption: The biogenesis and function of ribosomal RNA-derived fragments. (1) QDE-2-interacting small RNAs (QiRNA)/ribosomal RNA-derived fragment (rRF) pathway discovered in fungi (Neurospora crassa) [], and recently found in plants, flies, and mammals [,,,]. These rRFs originate from ribosomal DNA (rDNA) after DNA damage, which is detected by OsRecQ1 (RecQ DNA helicase homologue/QDE-3). This leads to recruitment of OsRDR1 (RNA-dependent RNA polymerase [RdRp] homologue/QDE-1) at the single-stranded DNA (ssDNA) site, production of aberrant RNA (aRNA) from ssDNA, and conversion of the aRNA into double-stranded RNA (dsRNA) via its RdRp activity. Dicer processes the dsRNA substrate into qiRNA rRFs, which then serves as guide RNA to repress messenger RNA (mRNA) translation. (2) Native ribosomal RNAs (rRNAs) harbor microRNA (miRNA) sequences, which may be generated under specific conditions (e.g., stress). These miRNAs may be located in internal transcribed spacer (ITS1), as hsa-miRNA-663 in humans [], or in ITS2, as mmu-miRNA-712 in mice []. In Opium poppy, two and three miRNAs are present in the 18S and 28S rRNAs, respectively []. These miRNAs/rRFs follow the noncanonical miRNA pathway and repress translation of its mRNA targets. For example, in mice, tissue inhibitor of metalloproteinase 3 (TIMP3) mRNA is repressed by mmu-miR-712. TIMP3 being an inhibitor of MMP2/9 (matrix metalloproteinase-2/9) and of ADAM 10/12 (disintegrin and metalloproteinase 10/12) expression [], its repression induces endothelial inflammation and atherosclerosis. (3) In the phased small interfering RNAs (phasiRNA)/rRF pathway, the large subunit (LSU) loci of rDNA are transcribed into phasiRNA precursors (pre-phasiRNAs). A miRNA incorporated into Ago1 (or 7 or 10) effector complexes guides endonucleolytic cleavage of the pre-phasiRNA [], generating two rRFs, one of which acts as an RDR6 template, leading to the production of dsRNA. DCL4 processes the dsRNA, and produces phasiRNAs that are methylated (Met) by HEN1 []. Once incorporated into Ago1-loaded RNA-induced silencing complex (RISC), phasiRNAs/rRFs (21 nt) guide cleavage of homologous mRNAs [], illustrating the importance and biological significance of rRFs. (4) In the P-element induced wimpy testis (PIWI)–piRNA/rRF pathway, some piRNA/rRF precursors are produced from rDNA. In the primary processing pathway, piwi-interacting RNA (piRNA) precursor are transcribed, exported to the cytoplasm, processed by Zuc and methylated by the methyltransferase Hen1 []. The resulting mature piRNAs are selected and loaded onto MILI (piwi-like protein 2, or PIWIL2) protein (in mouse, PIWI or AUB [aubergine] in Drosophila), which can enter the secondary processing pathway (the ping-pong cycle). MILI-piRNA/rRF complexes mediate cleavage of piRNA precursors and transposon (and protein-coding) transcripts, which silences transposon and gene expression at the post-transcriptional level []. These cleavage products are then loaded onto MIWI proteins (in mouse, Ago3 in Drosophila), which share functional features with MILI-piRNA/rRF complexes. The piRNA biogenesis pathways are well conserved across species, such as C. elegans, fish, and mouse. MILI/PIWI–piRNA complexes are involved in translational regulation by interacting with polysomes [], mRNA cap-binding complex (CBC, in mice), and mRNA deadenylase (DeA, in Drosophila) []. MILI/PIWI proteins and piRNAs regulate the expression of genes and transposons at both transcriptional and post-transcriptional levels. EMS, ethyl methanesulfate; UV, ultraviolet.
